Organism: Arabidopsis thaliana
Source: ATRM (Arabidopsis Transcriptional Regulatory Map)

Repressed targets (2):
- CDT1A (AT2G31270), CDT1-like protein A: PMID 18818695
- CDT1B (AT3G54710), CDT1-like protein B: PMID 18818695

Regulon: TCP24 regulon
Regulator gene: AT1G30210, TEOSINTE BRANCHED 1, cycloidea, and PCF family 24
